Organism: Pseudomonas aeruginosa PAO1
Location: Unknown
General function: negative regulation of isoprenoid metabolic process, terpene catabolic process, negative regulation of transcription, DNA-templated
Specific function: DNA binding

Gene Ontology
Function: DNA binding
Process: negative regulation of isoprenoid metabolic process; terpene catabolic process; negative regulation of transcription, DNA-templated

Protein: putative repressor of atu genes (atuR, PA2885)